# IL17RA (interleukin 17 receptor A)

Organism: Homo sapiens
Source: PhosphoSitePlus regulatory sites

Modified sites with a known effect (1):
- T780 phosphorylation: MVLTDPHtPYEEEQR | function: protein degradation; ubiquitination | PMID 26871944

Protein type: Membrane protein, integral; Receptor, cytokine
UniProt: Q96F46
